# STXBP1 (syntaxin binding protein 1)

Organism: Homo sapiens
Source: PhosphoSitePlus regulatory sites

Modified sites with a known effect (4):
- Y145 phosphorylation: LPYESQVySLDSADS | domain Sec1 | function: molecular association, regulation | protein binding: STX1A (induced) | PMID 23962429
- S306 phosphorylation: VSQEVTRsLKDFSSS | domain Sec1 | function: molecular association, regulation | protein binding: STX1A (disrupted) | note: reduced vesicle association | PMID 25716318
- S313 phosphorylation: SLKDFSSsKRMNTGE | domain Sec1 | function: molecular association, regulation | process: exocytosis, induced | protein binding: STX1A (disrupted) | note: reduced vesicle association ;  mast cell degranulation | PMID 25716318; 28983637
- T574 phosphorylation: IGSTHILtPQKLLDT | domain Sec1 | process: exocytosis, inhibited | PMID 15273248

Protein type: Vesicle
UniProt: P61764
